Pentose Phosphate Pathway (SMP0012443, PW013306)

Organism: Arabidopsis thaliana
Category: Metabolite Pathway / Metabolic

Summary
Pentose phosphate pathway is a metabolic pathway that takes place in cytosol in most organisms, and in plastids in plants. Pentose phosphate pathway generates pentoses, ribose 5-phosphate, NADPH and erythrose 4-phosphate. Ribose 5-phosphate is required for synthesis of nucleic acids and nucleotides. Erythrose 4-phosphate is required for synthesis of aromatic amino acids. Glycolysis is also a part of pentose phosphate pathway. The first phase of the pathway is the oxidative phase, which generates NADPH; and second phase is non-oxidative phase, which is synthesis of 5-carbon sugers (pentoses). First, glucose-6-phosphate dehydrogenase catalyzes the conversion of beta-D-glucose 6-phosphate into 6-phosphonoglucono-D-lactone, reducing NADP to NADPH in the process. Second, 6-phosphogluconolactonase catalyzes the conversion of 6-phosphonoglucono-D-lactone into 6-phospho-D-gluconate. Third, 6-phosphogluconate dehydrogenase catalyzes the conversion of 6-phospho-D-gluconate into D-ribulose 5-phosphate, reducing NADP to NADPH in the process and finishing the oxidative phase of the pathway. Next, ribulose-phosphate 3-epimerase catalyzes the interconversion of D-ribulose 5-phosphate and D-xylulose 5-phosphate, requiring a divalent metal cation as a cofactor. Ribose-5-phosphate isomerase catalyzes the interconversion of D-ribose 5-phosphate and D-ribulose 5-phosphate. Transketolase catalyzes two different reactions: glyceraldehyde-3-phosphate and either fructose-6-phosphate or sedoheptulose-7-phosphate is interconverted into xylulose 5-phosphate and either erythrose-4-phosphate or ribose-5-phosphate respectively. It requires a divalent metal cation and thiamine diphosphate as cofactors. Transaldolase catalyzes the interconversion of D-sedoheptulose 7-phosphate and D-glyceraldehyde 3-phosphate into D-erythrose 4-phosphate and beta-D-fructose 6-phosphate. Xylulose 5-phosphate/phosphate translocator preferentially transports xylulose 5-phosphate (but will also transport ribulose 5-phosphate) from the cytosol and into the chloroplast in exchange for phosphate. Xylulose 5-phosphate supplies the plastidic pentose phosphate pathway with intermediates, especially when under high demand.

Steps
1. Fructose 6-phosphate + D-Glyceraldehyde 3-phosphate <=> Xylulose 5-phosphate + D-Erythrose 4-phosphate; catalyst: transketolase-1 (AT3G60750); EC 2.2.1.1; in Chloroplast
2. Transport: Phosphate [Chloroplast] + Xylulose 5-phosphate [Cytosol] => Xylulose 5-phosphate [Chloroplast] + Phosphate [Cytosol]; transporter: xylulose 5-phosphate/phosphate translocator (AT5G17630)
3. Xylulose 5-phosphate <=> D-Ribulose 5-phosphate; catalyst: ribulose-phosphate 3-epimerase (AT1G63290); EC 5.1.3.1; in Chloroplast
4. D-Glyceraldehyde 3-phosphate + D-sedoheptulose 7-phosphate <=> Xylulose 5-phosphate + D-Ribose 5-phosphate; catalyst: transketolase-1 (AT3G60750); in Chloroplast
5. D-Ribose 5-phosphate <=> D-Ribulose 5-phosphate; catalyst: ribose-5-phosphate isomerase 1 (RSW10); in Chloroplast
6. β-D-Glucose 6-phosphate + NADP => Hydrogen Ion + 6-Phosphonoglucono-D-lactone + NADPH; catalyst: glucose-6-phosphate dehydrogenase (G6PD1); in Chloroplast
7. Water + 6-Phosphonoglucono-D-lactone => Hydrogen Ion + 6-Phosphogluconic acid; catalyst: 6-phosphogluconolactonase (EMB2024); EC 3.1.1.31; in Chloroplast
8. 6-Phosphogluconic acid + NADP => D-Ribulose 5-phosphate + Carbon dioxide + NADPH; catalyst: 6-phosphogluconate dehydrogenase (AT1G64190); EC 1.1.1.44; in Chloroplast
9. D-Glyceraldehyde 3-phosphate + D-sedoheptulose 7-phosphate <=> β-D-Fructose 6-phosphate + D-Erythrose 4-phosphate; catalyst: transaldolase (AT1G12230); EC 2.2.1.2; in Chloroplast

Linked pathways
Glycolysis via β-D-Fructose 6-phosphate, Fructose 6-phosphate, D-Glyceraldehyde 3-phosphate, β-D-Glucose 6-phosphate

Proteins
ribulose-phosphate 3-epimerase (AT1G63290, Q9C8T3); transketolase-1 (AT3G60750, Q8RWV0); 6-phosphogluconolactonase (EMB2024, Q84WW2); glucose-6-phosphate dehydrogenase (G6PD1, Q43727); 6-phosphogluconate dehydrogenase (AT1G64190, Q9SH69); ribose-5-phosphate isomerase 1 (RSW10, Q9C998); xylulose 5-phosphate/phosphate translocator (AT5G17630, Q9LF61); transaldolase (AT1G12230, F4IC59)

Metabolites
6-Phosphogluconic acid; 6-Phosphonoglucono-D-lactone; Carbon dioxide; D-Erythrose 4-phosphate; D-Glyceraldehyde 3-phosphate; D-Ribose 5-phosphate; D-Ribulose 5-phosphate; D-sedoheptulose 7-phosphate; Fructose 6-phosphate; Hydrogen Ion; NADP; NADPH; Phosphate; Water; Xylulose 5-phosphate; β-D-Fructose 6-phosphate; β-D-Glucose 6-phosphate

References
PMID 11842155, PMID 15634201, PMID 10437832, PMID 9330910, PMID 19457984, PMID 10048488, PMID 27862469, PMID 27366940, PMID 11130712, PMID 12093376, PMID 14593172